Teichoic-P-Gro (cpd28246) in ModelSEED biochemistry

formula C77H127N2O27P4R, charge -4; SMILES *OC[C@@H](O)COP(=O)([O-])OC[C@@H](O)COP(=O)([O-])O[C@H]1[C@H](O)[C@H](NC(C)=O)[C@H](O[C@H]2[C@H](O)[C@@H](NC(C)=O)[C@@H](OP(=O)([O-])OP(=O)([O-])OC/C=C(/C)CC/C=C(/C)CC/C=C(/C)CC/C=C(/C)CC/C=C(/C)CC/C=C(/C)CC/C=C(/C)CC/C=C(/C)CC/C=C(\C)CC/C=C(\C)CCC=C(C)C)O[C@@H]2CO)O[C@@H]1CO

Synonyms: (Gro-P)n-Gro-P-ManNAc-GlcNAc-PP-undecaprenol; 4-O-{poly[(2R)-glycerophospho]-(2R)-glycerophospho}-N-acetyl-beta-D-mannosaminyl-(1->4)-N-acetyl-alpha-D-glucosaminyl-diphospho-ditrans,octacis-undecaprenol

MetaCyc Teichoic-P-Gro

Formed in:
- CDPglycerol + prenyl-P-P-GlcNAc-ManNAc-P-Gro <=> CMP + Teichoic-P-Gro (rxn45281, EC 2.7.8.12)
Consumed in:
- Teichoic-P-Gro + UDP-GLUCOSE <=> UDP + H+ + Teichoic-P-Gro-Glc (rxn27284, EC 2.4.1.52)
- UDP-glucose + Teichoic-P-Gro <=> UDP + H+ + Teichoic-P-Gro-Glc (rxn43295, EC 2.4.1.52)